GNL2 (guanine nucleotide binding protein-like 2 (nucleolar))
Signalling relations curated in SPIKE. Organism: Homo sapiens.

- Interacts with: DDX56 (IP) [PMID 17353931]; LYAR (IP) [PMID 17353931]; DDX21 (IP) [PMID 17353931]